Reaction: NADH + H(+) + 1-pyrroline-2-carboxylate = L-proline + NAD(+)
Mass and charge balanced.

The same reaction in each source database:
- KEGG: L-Proline + NAD+ <=> 1-Pyrroline-2-carboxylate + NADH + H+
- Rhea: L-proline + NAD(+) = 1-pyrroline-2-carboxylate + NADH + H(+)
- SABIO-RK: NAD+ + L-Proline = NADH + H+ + 1-Pyrroline-2-carboxylate
- ModelSEED: NAD + L-Proline = NADH + H+ + 1-Pyrroline-2-carboxylate
- ModelSEED: NAD + L-Proline = NADH + H+ + 1-pyrroline 2-carboxylate
- VMH: Nicotinamide adenine dinucleotide + L-proline => 2 h + Nicotinamide adenine dinucleotide - reduced + 1-pyrroline-2-carboxylate

Names: L-proline:NAD+ 2-oxidoreductase; R01246; pyrroline-2-carboxylate reductase; L-proline:NAD(P)+ 2-oxidoreductase; PYRROLINE-2-CARBOXYLATE-REDUCTASE-RXN.c.metaexp.NAD_NADH; delta1-pyrroline-2-carboxylate reductase; 1-piperideine-2-carboxylate/1-pyrroline-2-carboxylate reductase [NAD(P)H]; 1-pyrroline-2-carboxylate reductase [NAD(P)H]
EC numbers: 1.5.1.1 (1-piperideine-2-carboxylate/1-pyrroline-2-carboxylate reductase [NAD(P)H]); 1.5.1.49 (1-pyrroline-2-carboxylate reductase [NAD(P)H])
Source identifiers: KEGG R01246, Rhea 20321, SABIO-RK 1467, ModelSEED rxn00928, ModelSEED rxn37013, VMH PRO2xr
MetaNetX MNXR106883
